# Cdc48p complex
Organism: Saccharomyces cerevisiae S288C
Source: CYC2008 curated catalogue

Subunits:
- CDC48
- NPL4
- UFD1

Method: Affinity Capture-Western
References: PMID 11598205